Regulation of Lipolysis (SMP0573273)

Organism: Homo sapiens
Category: Signaling

Description:
Adipocyte lipolysis is a highly regulated metabolic process in which triacylglycerols stored in lipid droplets are enzymatically hydrolyzed to free fatty acids and glycerol to meet systemic energy demands. This multistep cascade is orchestrated by the sequential action of adipose triglyceride lipase (ATGL), which converts triacylglycerol into diacylglycerol; hormone-sensitive lipase (HSL), which degrades diacylglycerol to monoacylglycerol; and finally monoglyceride lipase (MGL), which liberates the last fatty acid and glycerol. In the fed or postprandial state, insulin serves as the principal antilipolytic hormone: upon binding its receptor on adipocytes, it activates the PI3K–Akt signaling axis, leading to stimulation of phosphodiesterase‑3B (PDE3B), reduction of intracellular cAMP levels, and suppression of PKA‑dependent phosphorylation of key lipolytic effectors. Concurrently, insulin enhances adipocyte synthesis of prostaglandin E₂ via the PGE₂–EP3 receptor pathway, providing an additional autocrine brake on lipase activation. Beyond hormonal control, under energy‑replete conditions intracellular “molecular brakes” further restrain lipolysis: lipid droplet–associated proteins bind ATGL to limit its access to stored triglyceride, while prostaglandin E₂ itself acts in concert with prostacyclin as a potent antilipolytic mediator. By contrast, during fasting or cold exposure sympathetic nerves release norepinephrine, which binds β‑adrenergic receptors on adipocytes to activate Gs proteins and adenylyl cyclase, raising cAMP levels. Elevated cAMP then activates PKA, which phosphorylates both perilipin 1—liberating CGI‑58 to co‑activate ATGL—and HSL, promoting its translocation to the lipid droplet surface for efficient diacylglycerol hydrolysis. The liberated fatty acids not only fuel peripheral tissues but also serve as ligands or precursors for PPARα/γ nuclear receptors, thereby coupling lipolysis to transcriptional programs governing energy homeostasis.

Proteins:
Thyrotropin receptor (TSHR, P16473); Adenylate cyclase type 1 (ADCY1, Q08828); Prostaglandin E2 receptor EP3 subtype (PTGER3, P43115); Adenosine receptor A1 (ADORA1, P30542); Aquaporin-7 (AQP7, O14520); Insulin receptor (INSR, P06213); Insulin (INS, P01308); Hormone-sensitive lipase (LIPE, Q05469)

Genes in the diagram:
PLIN1, CIDEC, MGLL

Compounds and other labels in the diagram:
Activation; Adenosine; Arachidonic acid; Corticosterone; diacylglycerol; Epinephrine; Fatty acid; Fatty Acids; Glycerol; Insulin; Magnesium; Neuropeptide Y; Norepinephrine; Prostaglandin E2; Protein; Triglyceride

References:
PMID 17313320, PMID 35283787, PMID 19464318, PMID 2569967, PMID 9618281, PMID 16710414, PMID 9192852, PMID 2792381, PMID 8613202, PMID 8607838